Reaction: Zn2+ <-> Zn2+ (SABIO-RK)

Arabidopsis thaliana: enzyme, CAX1 (Q39253). Source: Identification of a crucial histidine involved in metal transport activity in the Arabidopsis cation/H+ exchanger CAX1 (PMID 15994298).
  - Zn2+ => Zn2+; rate law Michaelis-Menten; recombinant; pH 7.6, 25 °C; concentration(Zn2+) 1e-05 to 0.001 M, Km(Zn2+) 0.000225 M
  - Zn2+ => Zn2+